Organism: Homo sapiens
Source: CollecTRI2
Regulator class: DNA-binding transcription factor
Content: signed links from curated resources and from text mining of abstracts (ExTRI2); counts in brackets are statements of an increase or a decrease

Activated targets (7):
- CDKN1A (cyclin dependent kinase inhibitor 1A): ExTRI2, NTNU Curated (15 up, 1 down); PMID 15082782, 19131967, 21362508, 21791360, 25580951, 29228922, 25608837, 27957650
- TP53 (tumor protein p53): GEREDB; PMID 15082782
- BAX (BCL2 associated X, apoptosis regulator): ExTRI2 (4 up, 0 down); PMID 21362508, 25608837, 28430874, 27957650
- PRDX2 (peroxiredoxin 2): ExTRI2; PMID 29783189
- PMAIP1 (phorbol-12-myristate-13-acetate-induced protein 1): ExTRI2 (3 up, 0 down); PMID 26181197, 28430874
- CDKN2A (cyclin dependent kinase inhibitor 2A): ExTRI2 (4 up, 0 down); PMID 25580951
- ITGB1 (integrin subunit beta 1): ExTRI2 (2 up, 0 down); PMID 36438565

Repressed targets (5):
- CCND1 (cyclin D1): ExTRI2; PMID 29689621
- CCNE1 (cyclin E1): ExTRI2; PMID 29689621
- ESR1 (estrogen receptor 1): ExTRI2 (1 up, 1 down); PMID 31657150
- AKT1 (AKT serine/threonine kinase 1): ExTRI2; PMID 29228922
- PTEN (phosphatase and tensin homolog): ExTRI2 (1 up, 1 down); PMID 31657150

Targets with no sign in the literature, given a positive sign by the database's default rules (3):
- EREG (epiregulin): ExTRI2; PMID 31657150
- PODXL (podocalyxin like): ExTRI2; PMID 33692826
- PTK2 (protein tyrosine kinase 2): ExTRI2; PMID 36438565

Regulator: SALL2 (spalt like transcription factor 2)
